Glycine and Serine Metabolism in Shigella dysenteriae Sd197
Subsystem of iSDY_1059, a genome-scale metabolic model of Shigella dysenteriae Sd197. It holds 13 reactions and 12 genes.

- NADP+ + D-Serine ⇌ 2-Aminomalonate semialdehyde + H+ + NADPH in the cytosol. D-serine dehydrogenase, encoded by ydfG [SDY_1586].
- NADP+ + L-Serine ⇌ 2-Aminomalonate semialdehyde + H+ + NADPH in the cytosol. L-serine dehydrogenase (EC 1.1.1.276), encoded by ydfG [SDY_1586].
- ATP + (R)-Glycerate → D-Glycerate 2-phosphate + ADP + H+ in the cytosol. Glycerate kinase (EC 2.7.1.31, 2.7.1.165), encoded by yhaD [SDY_3318].
- N-Methyltryptophan + H2O + O2 → Formaldehyde + Hydrogen peroxide + L-Tryptophan in the cytosol. N-methyltryptophan oxidase (EC 1.5.3.2), encoded by solA [SDY_2096].
- 3-Phospho-D-glycerate + NAD+ → 3-Phosphohydroxypyruvate + H+ + NADH in the cytosol. Phosphoglycerate dehydrogenase (EC 1.1.1.95), encoded by serA [SDY_3169].
- 3-Phosphohydroxypyruvate + L-Glutamate → 2-Oxoglutarate + O-Phospho-L-serine in the cytosol. Phosphoserine transaminase (EC 2.6.1.52), encoded by serC [SDY_2354].
- H2O + O-Phospho-L-serine → Phosphate + L-Serine in the cytosol. Phosphoserine phosphatase (L-serine) (EC 3.1.3.3), encoded by serB [SDY_4649].
- L-Serine + 5,6,7,8-Tetrahydrofolate ⇌ Glycine + H2O + 5,10-Methylenetetrahydrofolate in the cytosol. Glycine hydroxymethyltransferase, reversible (EC 2.1.2.1), encoded by glyA [SDY_2741].
- Acetyl-CoA + Glycine ⇌ L-2-Amino-3-oxobutanoate + CoA in the cytosol. Glycine C-acetyltransferase (EC 2.3.1.29, 2.3.1.37), encoded by kbl [SDY_4050].
- L-Serine → Ammonium + Pyruvate in the cytosol. L-serine deaminase (EC 4.3.1.15, 4.3.1.19, 4.3.1.17), encoded by sdaB [SDY_3014] or sdaA [SDY_1720].
- NAD+ + L-Threonine → L-2-Amino-3-oxobutanoate + H+ + NADH in the cytosol. L-threonine dehydrogenase (EC 1.1.1.103), encoded by tdh [SDY_4049].
- H2O + O2 + Sarcosine → Formaldehyde + Glycine + Hydrogen peroxide in the cytosol. Sarcosine oxidase (EC 1.5.3.1), encoded by solA [SDY_2096].
- D-Serine → Ammonium + Pyruvate in the cytosol. D-serine deaminase (EC 4.3.1.18), encoded by dsdA [SDY_2561].

Genes: ydfG, kbl, yhaD, glyA, solA, serA, serC, serB, tdh, dsdA, sdaB, sdaA